thiamine diphosphate biosynthesis IV (eukaryotes) (MetaCyc pathway; reactions matched in BKMS-react)

1. 4-amino-2-methyl-5-(diphosphooxymethyl)pyrimidine + 4-methyl-5-(2-phosphooxyethyl)thiazole = diphosphate + thiamine phosphate
   enzyme: thiamine phosphate synthase (EC 2.5.1.3) [Saccharomyces cerevisiae S288C THI6; Escherichia coli K-12 thiE; Arabidopsis thaliana TH1; Bacillus subtilis subsp. subtilis str. 168 thiE]
   note: natural substrates
   ids: KEGG R03223; MetaCyc THI-P-SYN-RXN; SABIO-RK 3049; BRENDA BR51526
2. thiamine phosphate + H2O = thiamine + phosphate
   enzyme: alkaline phosphatase (EC 3.1.3.1) [Homo sapiens ALPP, ALPI, ALPG, ALPL; Mus musculus Iap, Alpg, Alpl; Saccharomyces cerevisiae S288C PHO8; Escherichia coli K-12 phoA; Bacillus subtilis subsp. subtilis str. 168 phoB, phoA, phoD]; thiamine phosphate phosphatase (EC 3.1.3.100) [Arabidopsis thaliana At4g29530, TH2]; acid phosphatase (EC 3.1.3.2) [Homo sapiens ACP7, ACP5, ACP1, ACP2, ACP3; Mus musculus Acp7, Acp5, Acp1, Acp2, Acp3; Saccharomyces cerevisiae S288C PHO3, PHO5, PHO11, PHO12, DIA3, LTP1; Escherichia coli K-12 aphA; Arabidopsis thaliana PAP10, PAP11, PAP12, PAP13, PAP15, PAP17, PAP18, PAP19, PAP20, PAP21, PAP22, PAP23]
   note: natural substrates
   ids: KEGG R02135; MetaCyc RXNQT-4191; BRENDA BR51620
3. ATP + thiamine = AMP + thiamine diphosphate
   enzyme: thiamine diphosphokinase (EC 2.7.6.2) [Saccharomyces cerevisiae S288C THI80; Arabidopsis thaliana TPK1, TPK2; Bacillus subtilis subsp. subtilis str. 168 thiN]
   note: natural substrates
   ids: KEGG R00619; MetaCyc THIAMIN-PYROPHOSPHOKINASE-RXN; BRENDA BR47855
Gene names in square brackets are Swiss-Prot proteins with that EC number.